PP2A-R (protein phosphatase 2 (2A) regulatory B subunits)
Signalling relations curated in SPIKE. Organism: Homo sapiens.
family of regulatory subunits for PP2A (protein phosphatase 2 (formerly 2A)

- Family with members: PPP2R2D, PPP2R3B, PPP2R2C, PPP2R3A, PTPA, PPP2R5A, PPP2R5B, PPP2R5C, PPP2R5D, PPP2R5E, PPP2R3C, PPP2R2A, PPP2R2B